MNXR168491: reaction in the MetaNetX namespace

Reaction: eicosanoyl-CoA + 3 malonyl-CoA + 3 H(+) = 3 CO2 + 4-hydroxy-6-(2-oxohenicosyl)pyran-2-one + 4 CoA
Mass and charge balanced.

The same reaction in each source database:
- Rhea 44276: eicosanoyl-CoA + 3 malonyl-CoA + 3 H(+) = 4-hydroxy-6-(2-oxohenicosyl)pyran-2-one + 3 CO2 + 4 CoA
